ly97.1 (ZFIN:ZDB-GENE-170621-1)
GO-CAM causal activity model. Organism: Danio rerio.

Annotated activities:
- ZDB-GENE-170621-1 has lipopolysaccharide binding [direct assay: PMID 27980020]
- ZDB-GENE-170621-1 acts causally upstream of or within defense response to Gram-negative bacterium [direct assay: PMID 27980020]
- ZDB-GENE-170621-1 acts causally upstream of or within response to lipopolysaccharide [direct assay: PMID 27071517]